MNXR114612: reaction in the MetaNetX namespace

Reaction: N-formyl-4-amino-5-aminomethyl-2-methylpyrimidine = thiamine
Not balanced or not checked.

The same reaction in each source database:
- KEGG R11314: Thiamine <=> N-Formyl-4-amino-5-aminomethyl-2-methylpyrimidine
